Pathway figure: Biological degradation pathway of diethyl phthalate
Paper: A comparative study of anaerobic fixed film baffled reactor and up-flow anaerobic fixed film fixed bed reactor for biological removal of diethyl phthalate from wastewater: a performance, kinetic, biogas, and metabolic pathway study. Samira Yousefzadeh, et al. Biotechnol Biofuels. 2017;10:139. PMC5452402, F1
Candidate Mus musculus genes, from OCR of the figure and alias matching: Fina1, oh, H20, H2
